Reaction: L histidinylglycine [side 1] + H(+) [side 1] + ADP [side 1] + phosphate [side 1] = L histidinylglycine [side 2] + ATP [side 1] + H2O [side 1]
Mass and charge balanced. Transport between compartments.
Compounds:
- L histidinylglycine (MNXM1093180; biggM:hisgly)
- H(+) (MNXM1; mnx:PROTON), H, charge 1, SMILES [H+]
- ADP (MNXM40333; chebi:456216), C10H12N5O10P2, charge -3, SMILES NC1=NC=NC2=C1N=CN2[C@@H]1O[C@H](COP(=O)([O-])OP(=O)([O-])[O-])[C@@H](O)[C@H]1O
- phosphate (MNXM9; chebi:43474), HO4P, charge -2, SMILES [H]OP(=O)([O-])[O-]
- ATP (MNXM3; chebi:30616), C10H12N5O13P3, charge -4, SMILES NC1=NC=NC2=C1N=CN2[C@@H]1O[C@H](COP(=O)([O-])OP(=O)([O-])OP(=O)([O-])[O-])[C@@H](O)[C@H]1O
- H2O (WATER; mnx:WATER), H2O, charge 0, SMILES [H]O[H]

The same reaction in each source database:
- BiGG: ADP C10H12N5O10P2 [cytosol] + H+ [cytosol] + Phosphate [cytosol] + L histidinylglycine [cytosol] = ATP C10H12N5O13P3 [cytosol] + H2O H2O [cytosol] + L histidinylglycine [periplasm]

Names: L Histidinylglycine His Gly transport via ABC system periplasm

Source identifiers: BiGG HISGLYabcpp
MetaNetX MNXR158201
